Metabolic engineering of Corynebacterium crenatium for enhancing production of higher alcohols
Metabolic engineering of Corynebacterium crenatium for enhancing production of higher alcohols. Haifeng Su, et al. Sci Rep. 2016;6:39543. PMC5172369, F7

Different colors rectangular frames represent different metabolic pathways. The gene with an asterisk indicats the gene produced mutation. The gene without asterisk indicats the gene is native gene. The novel metabolic pathways for accumulating precursor products is illustrated with the following pathways, labeled MEp I (LEU2-ILV2*-ILV5*), MepII (ILV2*-ILV5*-ILV3), MepIII (BAT2*), MepIV (LEU4-LEU1*), MepV (LEU1*-LEU2) and MepVI(BAT2*-LEU4-LEU1*), Metabolic pathway I, Ia, Ib including LEU2, ILV2*, ILV5*; Metabolic pathway II, IIa, IIb including ILV2*, ILV5*, ILV3; Metabolic pathway III including BAT2*; Metabolic pathway IV, IVa including LEU4, LEU1*; Metabolic pathway V, Va including LEU1*, LEU2; Metabolic pathway VI, VIa, VIb including BAT2*, LEU4, LEU1*. Another metabolic pathway responsible for the decarboxylation reduction reaction, and MepDRVII (kivd-ADH6*) Metabolic pathway VIIincluding kivd, ADH6*. LEU2: 3-isopropylmalate dehydrogenase, ILV1: L-serine/L-threonine ammonia-lyase, ILV2*: mutant acetolactate synthase, ILV5*: mutant ketol-acid reductoisomerase, ILV3: dihydroxy-acid dehydratase, BAT2*: branched-chain amino acid aminotransferase, LEU4: 2-isopropylmalate synthase, LEU1*: mutant 3-isopropylmalate dehydratase, kivd: alpha-ketoisovalerate decarboxylase, ADH6*: mutant alcohol dehydrogenase 6.

Text mining of the figure suggests these Homo sapiens genes: ADH6, C5, PRRC2A
